MNXR183618: reaction in the MetaNetX namespace

Reaction: flavuxanthin (MNXM164773) = Sarcinaxanthin (MNXM818735)
Mass and charge balanced.
Compounds:
- flavuxanthin (MNXM164773; chebi:139515), C50H72O2, charge 0, SMILES C=C(C)C(C/C=C(\C)CO)CC/C(C)=C/C=C/C(C)=C/C=C/C(C)=C/C=C/C=C(C)/C=C/C=C(C)/C=C/C=C(\C)CCC(C/C=C(\C)CO)C(=C)C
- Sarcinaxanthin (MNXM818735; chebi:202023), C50H72O2, charge 0, SMILES C=C1CC[C@H](C/C=C(\C)CO)C(C)(C)[C@@H]1/C=C/C(C)=C/C=C/C(C)=C/C=C/C=C(C)/C=C/C=C(C)/C=C/[C@@H]1C(=C)CC[C@H](C/C=C(\C)CO)C1(C)C
EC numbers: 5.5.1.M10

The same reaction in each source database:
- MetaCyc RXN-19171: flavuxanthin => sarcinaxanthin
- ModelSEED rxn40690: flavuxanthin = (2R,6R,2'R,6'R)-(2,2'-bis(4-hydroxy-3-methyl-2-butenyl)-gamma,gamma-carotene)
